Biosynthesis of psilocybin in Psilocybe cyanescens

Organism: Psilocybe cyanescens (NCBI taxon 93625)
Biosynthetic class: other
Locus: NHYD01003033.1, positions 48394-70906
Annotation: completeness unknown, quality questionable.

Compounds
- psilocybin: SMILES CN(C)CCC1=CNC2=C1C(=CC=C2)OP(=O)(O)O; database ids pubchem:10624

Genes, in cluster order
- CVT25_004288 (PPQ83229.1): Psilocin Phosphotransferase (PsiK). predicted role: biosynthetic, additional; domains APH
- CVT25_004281 (PPQ83222.1): Psilocybin Transporter (PsiT)
- CVT25_004275 (PPQ83216.1): Dimethyrltryptamine 4-hydroxylase (PsiH). predicted role: biosynthetic, additional; domains p450
- CVT25_004291 (PPQ83231.1): hypothetical protein
- CVT25_004274 (PPQ83215.1): Dimethyltryptamine 4-hydroxylase (PsiH). predicted role: biosynthetic, additional; domains p450
- CVT25_004287 (PPQ83228.1): Psilocybin Transporter (PsiT). predicted role: transport
- CVT25_004289 (PPQ83230.1): norbaeocystin methyltransferase (PsiM)
- CVT25_004277 (PPQ83218.1): Tryptophan decarboxylase (PsiD)

References: PMID 30283667